HMGB2 (high mobility group box 2)
Signalling relations curated in SPIKE. Organism: Homo sapiens.

- Upstream: GZMA inhibits (-) HMGB2 by protein degradation [Fan 2002, PMID 11909973]
- Interacts with: APEX1 (IP) [PMID 16189514]; TP53 (IP) [PMID 16713569]; TRAF6 (Y2H) [PMID 17145710, 17353931]; CSNK1A1 [PMID 12062430]; EIF1B (Y2H) [PMID 17145710]; SET (IP) [PMID 16189514]; POU2F2 (IP) [PMID 16189514]; POU2F1 (IP) [PMID 16189514]; GZMA (IP) [PMID 16189514]